Pathway figure: Time course changes in cytokine network pathways of lungs from 9 V/null mice
Paper: Global gene expression profile progression in Gaucher disease mouse models. You-Hai Xu, et al. BMC Genomics. 2011;12:20-20. PMC3032697, F15
Possible Homo sapiens genes, matched automatically to the figure's text: TNF, CD163, CCL1, ARG2, MPL, MMP15
Possible Mus musculus genes, matched automatically to the figure's text: Tnf, Cd163, Ccl1, Arg2, Mp, Mpl, Mmp15

Caption: Time course changes in cytokine network pathways of lungs from 9 V/null mice. Thirteen pro-inflammatory (A) and eleven anti-inflammatory (B) genes were differentially regulated in lungs of 9 V/null mice across the 4 to 28 wk period. IFNg-regulated pro- or IL-4-regulated anti-inflammatory genes were selected using Ingenuity Pathway Analysis and the pathways were built using PathwayArchitect 2.0.1. Expression levels of pro- or anti-inflammatory genes are represented by color: red ≥ 1.8 fold change; white within ±1.8 fold change. The connecting lines between genes indicate interactions. The expression of IFNγ, IL-6, NOS2, TNFα, IL-4 and CD163 did not meet the statistical significance, but did have antibody positivity. Theses are designated as: weak (orange), medium (purple), or high (red) immunohistological signals.
